Pathway: GMP biosynthesis
Organism: Pongo abelii (Sumatran orangutan) (Pongo pygmaeus abelii)

Class: Purine metabolism

Sub-pathway: GMP from XMP (L-Gln route)
Step 1 of 1: GMP synthase [glutamine-hydrolyzing], gene GMPS, UniProt Q5RA96, EC 6.3.5.2
  XMP + L-glutamine + ATP + H2O => GMP + L-glutamate + AMP + diphosphate + 2 H(+) [RHEA:11680]
  Cofactors: Mg(2+)
  Location: Cytoplasm, cytosol
  Function: Catalyzes the conversion of xanthine monophosphate (XMP) to GMP in the presence of glutamine and ATP through an adenyl-XMP intermediate.
